Notch2(N-TM)-Notch2(N-EC)-Delta complex

Organism: Homo sapiens

Subunits
Neurogenic locus notch homolog protein 2 (NOTCH2, UniProt Q04721). Functions as a receptor for membrane-bound ligands Jagged1, Jagged2 and Delta1 to regulate cell-fate determination. Upon ligand activation through the released notch intracellular domain (NICD) it forms a transcriptional activator complex with RBPJ/RBPSUH and activates genes of the enhancer of split locus. Affects the implementation of differentiation, proliferation and apoptotic programs (By similarity). Involved in bone remodeling and homeostasis. In collaboration with RELA/p65 enhances NFATc1 promoter activity and positively regulates RANKL-induced osteoclast differentiation.
Delta-like protein 3 (DLL3, UniProt Q9NYJ7). Inhibits primary neurogenesis. May be required to divert neurons along a specific differentiation pathway. Plays a role in the formation of somite boundaries during segmentation of the paraxial mesoderm (By similarity).